Reaction: H2O + S-Benzyl-L-cysteine <-> Pyruvate + NH3 + Benzylthiol (SABIO-RK)

Bacillus sp.: dimethylpropiothetin dethiomethylase (EC 4.4.1.3). Source: Thermostable S-alkylcysteine alpha, beta-lyase from a thermophile: purification and properties (PMID 1368609).
  S-Benzyl-L-cysteine + H2O => NH3 + Pyruvate + Benzylthiol; cofactor Pyridoxal phosphate; pH 9.5, 50 °C; Vmax 0.0125 mol s^-1 g^-1, concentration(S-Benzyl-L-cysteine) 0 to 0.02 M, Km(S-Benzyl-L-cysteine) 0.00073 M, Vmax/Km(S-Benzyl-L-cysteine) 17.17 l g^-1 s^-1, concentration(Pyridoxal phosphate) 1e-05 M
Proteus vulgaris: tryptophanase (EC 4.1.99.1), tnaA (P28796). Source: Role of aspartate-133 and histidine-458 in the mechanism of tryptophan indole-lyase from Proteus vulgaris (PMID 14503866).
  H2O + S-Benzyl-L-cysteine => Pyruvate + Benzylthiol + NH3; rate law Michaelis-Menten; recombinant; pH 8, 30 °C; kcat 1.95 s^-1, kcat/Km(S-Benzyl-L-cysteine) 2440 M^-1 s^-1, Km(S-Benzyl-L-cysteine) 0.0008 M
  S-Benzyl-L-cysteine + H2O => NH3 + Benzylthiol + Pyruvate
  H2O + S-Benzyl-L-cysteine => Pyruvate + Benzylthiol + NH3
Proteus vulgaris: tryptophanase (EC 4.1.99.1), tnaA (P28796). Source: Tryptophanase from Proteus vulgaris: the conformational rearrangement in the active site, induced by the mutation of Tyrosine 72 to phenylalanine, and its mechanistic consequences (PMID 16455316).
  S-Benzyl-L-cysteine + H2O => Benzylthiol + Pyruvate + NH3
  values for mutant Y72F, pH 7.8, 30.0 °C: Km(S-Benzyl-L-cysteine) 0.00015 M, kcat(S-Benzyl-L-cysteine) 0.00046 s^-1, kcat/Km(S-Benzyl-L-cysteine) 3.06 M^-1 s^-1